Briakinumab (USAN/INN)
KEGG drug D09588

Properties:
  Formula: C6376H9874N1722O1992S44
  Exact mass: 143845.1989
  Mol weight: 143933.91
  Type: Peptide Bispecific antibody
  Sequence: (Heavy chain) QVQLVESGGG VVQPGRSLRL SCAASGFTFS SYGMHWVRQA PGKGLEWVAF IRYDGSNKYY ADSVKGRFTI SRDNSKNTLY LQMNSLRAED TAVYYCKTHG SHDNWGQGTM VTVSSASTKG PSVFPLAPSS KSTSGGTAAL GCLVKDYFPE PVTVSWNSGA LTSGVHTFPA VLQSSGLYSL SSVVTVPSSS LGTQTYICNV NHKPSNTKVD KKVEPKSCDK THTCPPCPAP ELLGGPSVFL FPPKPKDTLM ISRTPEVTCV VVDVSHEDPE VKFNWYVDGV EVHNAKTKPR EEQYNSTYRV VSVLTVLHQD WLNGKEYKCK VSNKALPAPI EKTISKAKGQ PREPQVYTLP PSREEMTKNQ VSLTCLVKGF YPSDIAVEWE SNGQPENNYK TTPPVLDSDG SFFLYSKLTV DKSRWQQGNV FSCSVMHEAL HNHYTQKSLS LSPGK (Light chain) QSVLTQPPSV SGAPGQRVTI SCSGSRSNIG SNTVKWYQQL PGTAPKLLIY YNDQRPSGVP DRFSGSKSGT SASLAITGLQ AEDEADYYCQ SYDRYTHPAL LFGTGTKVTV LGQPKAAPSV TLFPPSSEEL QANKATLVCL ISDFYPGAVT VAWKADSSPV KAGVETTTPS KQSNNKYAAS SYLSLTPEQW KSHRSYSCQV THEGSTVEKT VAPTECS (Disulfide bridge: H22-H96, H142-H198, H259-H319, H65-H423, H224-H'224, H227-H'227, L22-L89, L139-L198, H218-L216)

Efficacy:
  Anti-inflammatory, Immunosuppressant, Anti-IL12/23 antibody

Targets:
  IL12
  IL23A

Pathways of the targets:
  Cytokine-cytokine receptor interaction (hsa04060)
  JAK-STAT signaling pathway (hsa04630)

Interactions:
  Drug interaction

Class:
  Immunological agent
  DG02019  Interleukin inhibitor

Classification:
  Anatomical Therapeutic Chemical (ATC) classification > L ANTINEOPLASTIC AND IMMUNOMODULATING AGENTS > L04 IMMUNOSUPPRESSANTS > L04A IMMUNOSUPPRESSANTS > L04AC Interleukin inhibitors > L04AC09 Briakinumab
  Drug groups > Immunological agent > DG02019  Interleukin inhibitor
  Target-based classification of drugs > Signaling molecules and receptors > Cytokines > Interleukins > IL12
  Target-based classification of drugs > Signaling molecules and receptors > Cytokines > Interleukins > IL23A

Comment:
  ATC code: L04AC09

Cross-references:
  CAS: 339308-60-0
  PubChem: 124490328
